EC 7.2.2.3: P-type Na+ transporter (BRENDA) (part 3 of 3)
Reaction: ATP + H2O + n Na+[side 1] = ADP + phosphate + n Na+[side 2]

pH optimum:
- 6; Enterococcus hirae [Kakinuma 1994]
- 7; Trypanosoma cruzi [Saraiva 2009]
- 7 (ATPase activity assay); Leishmania amazonensis [de Almeida-Amaral 2008]
- 7 (assay at); Sus scrofa, Rattus norvegicus [Assaife-Lopes 2009, Lara 2010, De Souza 2010, Queiroz-Madeira 2010, Vives 2010]
- 7-9; Acetobacterium woodii [Reidlinger 1994]
- 7.4 (Na+,K+-ATPase activity assay); Sus scrofa, Canis lupus familiaris [Fujii 2007]
- 7.4 (assay at); Sus scrofa [Cabral 2010]
- 7.6 (ATPase activity assay); Trypanosoma cruzi, Aphanothece halophytica [Iizumi 2006, Wiangnon 2007]
- 8.5-9; Enterococcus hirae [Kakinuma 1999]

pH range:
- 6-9; Aphanothece halophytica [Wiangnon 2007]

Temperature optimum:
- 30 °C (ATPase activity assay); Leishmania amazonensis [de Almeida-Amaral 2008]
- 37 °C (ATPase activity assay); Trypanosoma cruzi [Iizumi 2006]
- 37 °C (Na+,K+-ATPase activity assay); Sus scrofa, Canis lupus familiaris [Fujii 2007]
- 37 °C (assay at); Sus scrofa, Rattus norvegicus [Lara 2010, Cabral 2010, De Souza 2010, Queiroz-Madeira 2010]

pI:
- 5.4 (calculated from amino acid sequence); Cavia porcellus [Rocafull 2011]

pH stability:
- 6-11 (when the pH is increased from pH 6.0 to pH 9.0, the enzyme activity is increased progressively. Increasing the pH further to pH 11.0 results in a slightly declined enzyme activity); Aphanothece halophytica [Soontharapirakkul 2010]

Thermal stability:
- 50 °C (62%, 67.6% and 51.4% residual activity for wild-type, Y895F and YY895W mutant enzymes. Only 36.5% residual activity for Y895C mutant. The aromatic group contributes to thermal stability); Ovis aries [Becker 2004]

Storage:
- -20°C, purified enzyme, 1 month, the enzyme remains stable; Aphanothece halophytica [Soontharapirakkul 2010]
- -80°C, 20 mM Tris-HCl, pH 7.6, 4 mM benzamidine; Aphanothece halophytica [Wiangnon 2007]
- -80°C, n-dodecyl alpha-D-maltoside, 3 months; Enterococcus hirae [Murata 1997]

Organic solvents:
- Glycerol; Enterococcus hirae [Kakinuma 1994]

Cloning:
- +AHw-PCR products for the cytoplasmic-loop regions of the ATPase cloned into plasmid vectors and sequenced+AHwAfA-; Trypanosoma cruzi, Leishmania donovani [Stiles 2003]
- expressed in Saccharomyces cerevisiae strain w303-1a; [Candida] glabrata [Krauke 2011]
- expression in Saccharomyces cerevisiae; Ustilago maydis, Millerozyma farinosa [Benito 2004]
- expression in Sacharomyces cerevisiae; Ovis aries, Physcomitrium patens [Becker 2004, Benito 2003]
- into tht pCR II-TOPO vector, into the mammalian expression vector pEGFP-N1 for transfection of FreeStyle 293-F cells, and into the trypanosomatid shuttle vector pTREX for transformation of Trypanosoma cruzi epimastigotes; Trypanosoma cruzi [Iizumi 2006]
- PCR products for the cytoplasmic-loop regions of the ATPase cloned into plasmid vectors and sequenced; Trypanosoma brucei [Stiles 2003]

Purification:
- concanavalin A affinity column chromatography and Q-Sepharose column chromatography; Cavia porcellus [Rocafull 2011]
- native enzyme from kidney cortex and basolateral membranes from renal outer cortex; Sus scrofa [De Souza 2010]
- native enzyme from kidney cortex and basolateral membranes of proximal renal tubule cells; Sus scrofa [Assaife-Lopes 2009]
- partially through preparation of basolateral membranes of kidney proximal tubules; Sus scrofa [Vives 2010]
- PEG 6000 precipitation and Superose 6 gel filtration; Aphanothece halophytica [Soontharapirakkul 2010]
- plasma membrane vesicles are prepared; Aphanothece halophytica [Wiangnon 2007]
- plasma membranes are isolated from the promastigotes of Leishmania amazonensis; Leishmania amazonensis [de Almeida-Amaral 2008]

Application:
- biotechnology (expression of triple hemagglutinin-tagged enzyme in Nicotiana tabacum confers increased NaCl and LiCl tolerance to cells. Under moderate slat stress, enzyme expression results in accumulation of less Na+, Li+ and K+ than in wild-type); Saccharomyces cerevisiae [Nakayama 2004]
- medicine; Saccharomyces cerevisiae [Catty 1997]
- medicine (ATP hydrolysis); Acetobacterium woodii, Methanothermobacter thermautotrophicus, Tetraselmis viridis [Reidlinger 1994, Smigan 1995, Popova 1998]
- medicine (ATP hydrolysis and synthesis, H+ and Na+ transport); Propionigenium modestum [Kholodenko 1993]
- medicine (ATP synthesis, Na+ pump); Propionigenium modestum, Enterococcus hirae, Methanosarcina mazei Gö1, Saccharomyces pastorianus, Saccharomyces cerevisiae, Saccharomyces uvarum, Saccharomyces chevalieri, Saccharomyces norbensis, Ilyobacter tartaricus [Kluge 1992, Kakinuma 1999, Dmitriev 1993, Becher 1994, Wieland 1995, Neumann 1998]
- medicine (enzyme is involved in vascular tone regulation); Homo sapiens [Eva 2006]
- pharmacology (lower concentration of [(dihydroindenyl)oxy]acetic acid should be used for evaluation of the activity of K+-Cl- cotranporter without affecting the activities of coexisting Na+,K+-ATPase and H+,K+-ATPase in cells); Sus scrofa, Canis lupus familiaris [Fujii 2007]

Names used:
- ATP1A2 (subunit); Rattus norvegicus [Hu 2018]
- ATP4; Plasmodium falciparum [Rosling 2018]
- EC 3.6.3.9 (related); Ovis aries [Becker 2004]
- ENA; Trypanosoma cruzi [Iizumi 2006]
- Ena1; [Candida] glabrata, Saccharomyces cerevisiae [Krauke 2011, Benito 1997, Marques 2015]
- Ena1p; Saccharomyces cerevisiae [Nakayama 2004]
- KPA1 (isoform); Neopyropia yezoensis [Uji 2012]
- KPA2 (isoform); Neopyropia yezoensis [Uji 2012]
- Na+ stimulated P-type ATPase; Aphanothece halophytica [Wiangnon 2007]
- Na+,K+-ATPase; Sus scrofa, Canis lupus familiaris [Fujii 2007]
- Na+-ATPase; Trypanosoma cruzi, Leishmania amazonensis, Aphanothece halophytica, Sus scrofa, Rattus norvegicus, Cavia porcellus, [Candida] glabrata, Enterococcus hirae, Neopyropia yezoensis, Saccharomyces cerevisiae, Plasmodium falciparum [Iizumi 2006, de Almeida-Amaral 2008, Wiangnon 2007, Saraiva 2009, Gomes 2008, de Souza 2008, Lara 2010, Cabral 2010, De Souza 2010, Queiroz-Madeira 2010, Vives 2010, Libano-Soares 2011, Rocafull 2011, Diniz 2012, Krauke 2011, Kawano-Kawada 2011, Uji 2012, Luzardo 2011, Marques 2015, Rosling 2018]
- Na+-exporting ATPase; Trypanosoma cruzi, Sus scrofa, Canis lupus familiaris, Leishmania amazonensis, Aphanothece halophytica [Iizumi 2006, Fujii 2007, de Almeida-Amaral 2008, Wiangnon 2007]
- Na+-K+-ATPase alpha-2 subunit; Rattus norvegicus [Hu 2018]
- Na+-stimulated ATPase; Aphanothece halophytica [Soontharapirakkul 2010]
- Na+/K+-ATPase; Rattus norvegicus [Omotayo 2014]
- Na+/K+-ATPase sodium pump; Homo sapiens [Lan 2018]
- NtpK (V-type Na+-ATPase subunit, the NtpK subunit forms the rotor ring of the Vo moiety, which is responsible for ion translocation); Enterococcus hirae [Kawano-Kawada 2011]
- ouabain-insensitive Na+-ATPase; Rattus norvegicus [Queiroz-Madeira 2010]
- P-type ATPase; Sus scrofa, Canis lupus familiaris [Fujii 2007]
- P-type Na+-ATPase; Leishmania amazonensis [de Almeida-Amaral 2008]
- P2-type ATPase; Saccharomyces cerevisiae [Marques 2015]
- renal Na+-ATPase; Sus scrofa [Assaife-Lopes 2009]
- sodium ATPase; Saccharomyces cerevisiae [Benito 1997]
- sodium pump; Neopyropia yezoensis, Rattus norvegicus [Uji 2012, Hu 2018, Omotayo 2014]
- sodium pump alpha1 subunit; Homo sapiens [Lan 2018]
- sodium pump Ena1p; Saccharomyces cerevisiae [Logg 2008]
- sodium-pump ATPase; Physcomitrium patens [Benito 2003]
- TcENA; Trypanosoma cruzi [Iizumi 2006]
- vacuolar-type ATPase; Enterococcus hirae [Kawano-Kawada 2011]

References:
[Murata 1997] Murata, T.; Takase, K.; Yamato, I.; Igarashi, K.; Kakinuma, Y. Purification and reconstitution of Na+-translocating vacuolar ATPase from Enterococcus hirae (1997), J. Biol. Chem., 272, 24885-24890.
[Kluge 1992] Kluge, C.; Dimroth, P. Studies on Na+ and H+ translocation through the F0 part of the Na+-translocating F1F0 ATPase from Propionibacterium modestum: discovery of a membrane potential dependent step (1992), Biochemistry, 31, 12665-12672.
[Kakinuma 1999] Kakinuma, Y.; Yamato, I.; Murata, T. Structure and function of vacuolar Na+-translocating ATPase in Enterococcus hirae (1999), J. Bioenerg. Biomembr., 31, 7-14.
[Kakinuma 1994] Kakinuma, Y.; Igarashi, K. Purification and characterization of the catalytic moiety of vacuolar-type Na+-ATPase from Enterococcus hirae (1994), J. Biochem., 116, 1302-1308.
[Reidlinger 1994] Reidlinger, J.; Muller, V. Purification of ATP synthase from Acetobacterium woodii and identification as a Na+-translocating F1F0-type enzyme (1994), Eur. J. Biochem., 223, 275-283.
[Dmitriev 1993] Dmitriev, O.; Deckers-Hebestreit, G.; Altendorf, K. ATP synthesis energized by deltapNa und deltaphi in proteoliposomes containing the F0F1-ATPase from Propionigenium modestum (1993), J. Biol. Chem., 268, 14776-14780.
[Kholodenko 1993] Kholodenko, B.N. Kinetic models of coupling between H+ and Na+-translocation and ATP synthesis/hydrolysis by F0F1-ATPases: Can a cell utilize both delta mu H+ and delta mu Na+ for ATP synthesis under in vivo conditions using the same enzyme? (1993), J. Bioenerg. Biomembr., 25, 285-295.
[Becher 1994] Becher, B.; Muller, V. delta mu Na+ drives the synthesis of ATP via an delta mu Na+-translocating F1F0-ATP synthase in membrane vesicles of the archaeon Methanosarcina mazei Gö1 (1994), J. Bacteriol., 176, 2543-2550.
[Wieland 1995] Wieland, J.; Nitsche, A.M.; Strayle, J.; Steiner, H.; Rudolph, H.K. The PMR2 gene cluster encodes functionally distinct isoforms of a putative Na+ pump in the yeast plasma membrane (1995), EMBO J., 14, 3870-3882.
[Smigan 1995] Smigan, P.; Majernik, A.; Polak, P.; Hapala, I.; Greksak, M. The presence of H+ and Na+-translocating ATPases in Methanobacterium thermoautotrophicum and their possible function under alkaline conditions (1995), FEBS Lett., 371, 119-122.
[Catty 1997] Catty, P.; de Kerchove d'Exaerde, A.; Goffeau, A. The complete inventory of the yeast Saccharomyces cerevisiae P-type transport ATPases (1997), FEBS Lett., 409, 325-332.
[Popova 1998] Popova, L.; Balnokin, Y.; Dietz, K.J.; Gimmler, H. Na+-ATPase from the plasma membrane of the marine alga Tetraselmis (Platymonas) viridis forms a phosphorylated intermediate (1998), FEBS Lett., 426, 161-164.
[Neumann 1998] Neumann, S.; Matthey, U.; Kaim, G.; Dimroth, P. Purification and properties of the F1F0 ATPase of Ilyobacter tartaricus, a sodium ion pump (1998), J. Bacteriol., 180, 3312-3316.
[Stiles 2003] Stiles, J.K.; Kucerova, Z.; Sarfo, B.; Meade, C.A.; Thompson, W.; Shah, P.; Xue, L.; Meade, J.C. Identification of surface-membrane P-type ATPases resembling fungal K+- and Na+-ATPases, in Trypanosoma brucei, Trypanosoma cruzi and Leishmania donovani (2003), Ann. Trop. Med. Parasitol., 97, 351-366.
[Benito 2004] Benito, B.; Garciadeblas, B.; Schreier, P.; Rodriguez-Navarro, A. Novel P-type ATPases mediate high-affinity potassium or sodium uptake in fungi (2004), Eukaryot. Cell, 3, 359-368.
[Becker 2004] Becker, S.; Schneider, H.; Schneider-Bovis, G. The highly conserved extracellular peptide, DSYG(893-896), is a critical structure for sodium pump function (2004), Eur. J. Biochem., 271, 3821-3831.
[Benito 2003] Benito, B.; Rodriguez-Navarro, A. Molecular cloning and characterization of a sodium-pump ATPase of the moss Physcomitrella patens (2003), Plant J., 36, 382-389.
[Eva 2006] Eva, A.; Kirch, U.; Scheiner-Bobis, G. Signaling pathways involving the sodium pump stimulate NO production in endothelial cells (2006), Biochim. Biophys. Acta, 1758, 1809-1814.
[Nakayama 2004] Nakayama, H.; Yoshida, K.; Shinmyo, A. Yeast plasma membrane Ena1p ATPase alters alkali-cation homeostasis and confers increased salt tolerance in tobacco cultured cells (2004), Biotechnol. Bioeng., 85, 776-789.
[Iizumi 2006] Iizumi, K.; Mikami, Y.; Hashimoto, M.; Nara, T.; Hara, Y.; Aoki, T. Molecular cloning and characterization of ouabain-insensitive Na+-ATPase in the parasitic protist, Trypanosoma cruzi (2006), Biochim. Biophys. Acta, 1758, 738-746.
[Fujii 2007] Fujii, T.; Ohira, Y.; Itomi, Y.; Takahashi, Y.; Asano, S.; Morii, M.; Takeguchi, N.; Sakai, H. Inhibition of P-type ATPases by [(dihydroindenyl)oxy]acetic acid (DIOA), a K+ -Cl- cotransporter inhibitor (2007), Eur. J. Pharmacol., 560, 123-126.
[de Almeida-Amaral 2008] de Almeida-Amaral, E.E.; Caruso-Neves, C.; Pires, V.M.; Meyer-Fernandes, J.R. Leishmania amazonensis: characterization of an ouabain-insensitive Na+-ATPase activity (2008), Exp. Parasitol., 118, 165-171.
[Wiangnon 2007] Wiangnon, K.; Raksajit, W.; Incharoensakdi, A. Presence of a Na+-stimulated P-type ATPase in the plasma membrane of the alkaliphilic halotolerant cyanobacterium Aphanothece halophytica (2007), FEMS Microbiol. Lett., 270, 139-145.
[Saraiva 2009] Saraiva, V.B.; Wengert, M.; Gomes-Quintana, E.; Heise, N.; Caruso-Neves, C. Na(+)-ATPase and protein kinase C are targets to 1-O-hexadecylphosphocoline (miltefosine) in Trypanosoma cruzi (2009), Arch. Biochem. Biophys., 481, 65-71.
[Logg 2008] Logg, K.; Warringer, J.; Hashemi, S.H.; Kaell, M.; Blomberg, A. The sodium pump Ena1p provides mechanistic insight into the salt sensitivity of vacuolar protein sorting mutants (2008), Biochim. Biophys. Acta, 1783, 974-984.
[Gomes 2008] Gomes, C.P.; Leao-Ferreira, L.R.; Pinheiro, A.A.; Gomes-Quintana, E.; Wengert, M.; Lopes, A.G.; Caruso-Neves, C. Crosstalk between the signaling pathways triggered by angiotensin II and adenosine in the renal proximal tubules: implications for modulation of Na(+)-ATPase activity (2008), Peptides, 29, 2033-2038.
[de Souza 2008] de Souza, A.M.; Lara, L.d.a..S.; Previato, J.O.; Lopes, A.G.; Caruso-Neves, C.; da Silva, B.P.; Parente, J.P. Modulation of sodium pumps by steroidal saponins (2008), Z. Naturforsch. C, 59, 432-436.
[Assaife-Lopes 2009] Assaife-Lopes, N.; Wengert, M.; de Sa Pinheiro, A.A.; Leao-Ferreira, L.R.; Caruso-Neves, C. Inhibition of renal Na+-ATPase activity by inosine is mediated by A1 receptor-induced inhibition of the cAMP signaling pathway (2009), Arch. Biochem. Biophys., 489, 76-81.
[Lara 2010] Lara, L.S.; Vives, D.; Correa, J.S.; Cardozo, F.P.; Marques-Fernades, M.F.; Lopes, A.G.; Caruso-Neves, C. PKA-mediated effect of MAS receptor in counteracting angiotensin II-stimulated renal Na+-ATPase (2010), Arch. Biochem. Biophys., 496, 117-122.
[Cabral 2010] Cabral, L.M.; Wengert, M.; Almeida, F.G.; Caruso-Neves, C.; Vieyra, A.; Einicker-Lamas, M. Ceramide-activated protein kinases A and C zeta inhibit kidney proximal tubule cell Na+-ATPase (2010), Arch. Biochem. Biophys., 498, 57-61.
[De Souza 2010] De Souza, A.M.; de Carvalho, T.L.; Lara, L.d.a..S.; Gomes-Quintana, E.; Lopes, A.G.; Caruso-Neves, C. The stimulatory effect of angiotensin II on Na+-ATPase activity involves sequential activation of phospholipases and sustained PKC activity (2010), Biochim. Biophys. Acta, 1798, 354-359.
[Queiroz-Madeira 2010] Queiroz-Madeira, E.P.; Lara, L.S.; Wengert, M.; Landgraf, S.S.; Libano-Soares, J.D.; Zapata-Sudo, G.; Sudo, R.T.; Takiya, C.M.; Gomes-Quintana, E.; Lopes, A.G.; Caruso-Neves, C. Na+-ATPase in spontaneous hypertensive rats: possible AT1 receptor target in the development of hypertension (2010), Biochim. Biophys. Acta, 1798, 360-366.
[Vives 2010] Vives, D.; Farage, S.; Motta, R.; Lopes, A.G.; Caruso-Neves, C. Atrial natriuretic peptides and urodilatin modulate proximal tubule Na+-ATPase activity through activation of the NPR-A/cGMP/PKG pathway (2010), Peptides, 31, 903-908.
[Libano-Soares 2011] Libano-Soares, J.D.; Landgraf, S.S.; Gomes-Quintana, E.; Lopes, A.G.; Caruso-Neves, C. Prostaglandin E2 modulates proximal tubule Na+-ATPase activity: cooperative effect between protein kinase A and protein kinase C (2011), Arch. Biochem. Biophys., 507, 281-286.
[Rocafull 2011] Rocafull, M.A.; Romero, F.J.; Thomas, L.E.; del Castillo, J.R. Isolation and cloning of the K+-independent, ouabain-insensitive Na+-ATPase (2011), Biochim. Biophys. Acta, 1808, 1684-1700.
[Soontharapirakkul 2010] Soontharapirakkul, K.; Incharoensakdi, A. Na+-stimulated ATPase of alkaliphilic halotolerant cyanobacterium Aphanothece halophytica translocates Na+ into proteoliposomes via Na+ uniport mechanism (2010), BMC Biochem., 11, 30.
[Diniz 2012] Diniz, L.R.; Portella, V.G.; Cardoso, F.M.; Sousa, A.M.; Caruso-Neves, C.; Cassali, G.D.; Reis, A.M.; Brandao, M.G.; Vieira, M.A. The effect of saponins from Ampelozizyphus amazonicus Ducke on the renal Na+ pumps activities and urinary excretion of natriuretic peptides (2012), BMC Complement. Altern. Med., 12, 40.
[Krauke 2011] Krauke, Y.; Sychrova, H. Cnh1 Na+ /H+ antiporter and Ena1 Na+-ATPase play different roles in cation homeostasis and cell physiology of Candida glabrata (2011), FEMS Yeast Res., 11, 29-41.
[Kawano-Kawada 2011] Kawano-Kawada, M.; Takahashi, H.; Igarashi, K.; Murata, T.; Yamato, I.; Homma, M.; Kakinuma, Y. Significance of the glutamate-139 residue of the V-type Na+-ATPase NtpK subunit in catalytic turnover linked with salt tolerance of Enterococcus hirae (2011), J. Bacteriol., 193, 3657-3661.
[Uji 2012] Uji, T.; Hirata, R.; Mikami, K.; Mizuta, H.; Saga, N. Molecular characterization and expression analysis of sodium pump genes in the marine red alga Porphyra yezoensis (2012), Mol. Biol. Rep., 39, 7973-7980.
[Luzardo 2011] Luzardo, R.; Silva, P.A.; Einicker-Lamas, M.; Ortiz-Costa, S.; do Carmo, M.d.a..G.; Vieira-Filho, L.D.; Paixao, A.D.; Lara, L.S.; Vieyra, A. Metabolic programming during lactation stimulates renal Na+ transport in the adult offspring due to an early impact on local angiotensin II pathways (2011), PLoS ONE, 6, e21232.
[Benito 1997] Benito, B.; Quintero, F.; Rodriguez-Navarro, A. Overexpression of the sodium ATPase of Saccharomyces cerevisiae Conditions for phosphorylation from ATP and Pi (1997), Biochim. Biophys. Acta, 1328, 214-226 .
[Hu 2018] Hu, Y.; Wang, Z.; Ge, N.; Huang, T.; Zhang, M.; Wang, H. Sodium pump alpha-2 subunit (ATP1A2) alleviates cardiomyocyte anoxia-reoxygenation injury via inhibition of endoplasmic reticulum stress-related apoptosis (2018), Can. J. Physiol. Pharmacol., 96, 515-520 .
[Lan 2018] Lan, Y.L.; Yu, Z.L.; Lou, J.C.; Ma, X.C.; Zhang, B. Update on the effects of the sodium pump alpha1 subunit on human glioblastoma from the laboratory to the clinic (2018), Expert Opin. Investig. Drugs, 27, 753-763 .
[Marques 2015] Marques, M.C.; Zamarbide-Fores, S.; Pedelini, L.; Llopis-Torregrosa, V.; Yenush, L. A functional Rim101 complex is required for proper accumulation of the Ena1 Na+-ATPase protein in response to salt stress in Saccharomyces cerevisiae (2015), FEMS Yeast Res., 15, fov017 .
[Rosling 2018] Rosling, J.E.O.; Ridgway, M.C.; Summers, R.L.; Kirk, K.; Lehane, A.M. Biochemical characterization and chemical inhibition of PfATP4-associated Na+-ATPase activity in Plasmodium falciparum membranes (2018), J. Biol. Chem., 293, 13327-13337 .
[Omotayo 2014] Omotayo, T.I; Akinyemi, G.S.; Omololu, P.A.; Ajayi, B.O.; Akindahunsi, A.A.; Rocha, J.B.; Kade, I.J. Possible involvement of membrane lipids peroxidation and oxidation of catalytically essential thiols of the cerebral transmembrane sodium pump as component mechanisms of iron-mediated oxidative stress-linked dysfunction of the pump's activity (2014), Redox Biol., 4, 234-241 .